pyrimidine deoxyribonucleotides de novo biosynthesis IV

Source: MetaCyc pathway diagram

Processes:
1. CTP + H2O => H+ + phosphate + CDP
   catalysed by: NTPase; nucleoside-triphosphatase [chloroplast inner membrane] (needs or is activated by Mg2+ [chloroplast inner membrane], Mn2+ [chloroplast inner membrane]) (inhibited by diphosphate [chloroplast inner membrane], vanadate [chloroplast inner membrane], NaF [chloroplast inner membrane], ADP [chloroplast inner membrane]); aq_1292
2. a reduced thioredoxin + CDP => an oxidized thioredoxin + H2O + dCDP
   catalysed by: NrdJ (needs or is activated by dATP, Mg2+, Ca2+, adenosylcobalamin); ribonucleoside-diphosphate reductase (ribonucleoside-diphosphate reductase, small subunit R4, ribonucleoside-diphosphate reductase, large subunit R1, ribonucleoside-diphosphate reductase, small subunit R2); ribonucleoside-diphosphate reductase (AT3G23580, AT2G21790); RDPR-I (NrdA, NrdB); ribonucleotide reductase (NrdA, NrdB) (needs or is activated by L-dithiothreitol, Mg2+, ATP) (inhibited by dATP, hydroxyurea)
3. dCDP + ATP => ADP + dCTP
   catalysed by: nucleoside diphosphate kinase (NDK A, NDK B); AT4G09320; Adk; Ndk; nucleoside diphosphate kinase
4. dCTP + 2 H2O => diphosphate + ammonium + dUMP
   catalysed by: Dcd (needs or is activated by Mg2+) (inhibited by dTTP)
5. dUMP + a 5,10-methylenetetrahydrofolate => a 7,8-dihydrofolate + dTMP
   catalysed by: dihydrofolate reductase/thymidylate synthase; TS; thymidylate synthase; ThyA (inhibited by F-dUMP, 1843U89); ThyA (needs or is activated by 2-mercaptoethanol, Mg2+) (inhibited by (-)5,10-methylene-5,6,7,8-tetrahydrofolate); dihydrofolate reductase / thymidylate synthase
6. ATP + dTMP => ADP + dTDP
   catalysed by: thymidylate kinase; TMPK (needs or is activated by Mg2+) (inhibited by 3'-azido-3'-deoxythymidine 5'-phosphate); YJR057W; Tmk (needs or is activated by Mg2+) (inhibited by Na+, dTTP, dUMP, ATP, 5-iodo-2'-dUMP, ammonium, K+, dCTP); AT5G59440
7. dTDP + ATP => dTTP + ADP
   catalysed by: nucleoside diphosphate kinase; Ndk; Adk; nucleoside diphosphate kinase (NDK A, NDK B); AT4G09320

Identifier: PWY-7198
